Pathway figure: Biological materials formed by Acidithiobacillus ferrooxidans and their potential applications
Paper: Biological materials formed by Acidithiobacillus ferrooxidans and their potential applications. Mengran Yang, et al. 3 Biotech. 2020 Nov;10(11):475. PMC7554276, F1

Caption: Putative model for the synthesis of schwertmannite and jarosite by A. ferrooxidans. Fe2 + is oxidized by A. ferrooxidans Cyc2 protein, which is located in the outer membrane, to Fe3 + (the figure also shows two electronic pathways through which Cyc2 acquires electrons in the oxidation process in A. ferrooxidans. Downhill pathway: Fe → Cyc2 → Rus → Cyc1 → Cytc → O2. Uphill pathway: Fe2 + → Cyc2 → Rus → CycA1 → bc1 → ubiquinone pool → NADH. Rus: rusticyanin, aa3: aa3 cytochrome oxidase, CycA1: a diheme cytochrome c4, SdrA1: a short-chain dehydrogenase, QH2: quinol pool, bc1: cytochrome bc 1 complex)
